# Il12rb1+Il23r
Organism: Mus musculus

Ligands in cell-cell communication lists:
1. Il12b+Il23a: listed by LIANA mouse consensus